Lysine regulon
Vibrio angustum S14, RegPrecise 3

Biological process: Lysine biosynthesis
Effector: Lysine
Regulator family: RF00168
Regulog: Lysine - Vibrionales
Regulator type: RNA regulatory element
Size: 3 genes in 3 operons
Method: comparative genomics reconstruction; positions are relative to the first gene's start codon

Regulated operons:
- lysW2. Element: CTTTGAGTAGAGGCG... at -255 (score 126.7). Genes: lysW2 (VAS14_04198): Predicted lysine transporter, NhaC family.
- lysC. Element: TTAAAACGGAAGAGG... at -287 (score 78.7). Genes: lysC (VAS14_19431): Aspartokinase (EC 2.7.2.4).
- lysW. Element: TGTAAGGTAGAGGCG... at -264 (score 111.7). Genes: lysW (VAS14_17901): Predicted lysine transporter, NhaC family.
